Ortholog: sigma-54 dependent transcriptional regulator, acetoin dehydrogenase operon transcriptional activator AcoR
KEGG ortholog K21405
Symbol: acoR

Functional classification:
* KEGG Orthology (KO) > Brite Hierarchies > Protein families: genetic information processing > Transcription factors
* Transcription factors > Prokaryotic type > Helix-turn-helix > Other families

Genes in model organisms:
* Bacillus subtilis subsp. subtilis 168: acoR
* Pseudomonas aeruginosa PAO1: PA4021, acoR

Cross-references:
* COG: COG3284

References:
* Ali NO et al. Regulation of the acetoin catabolic pathway is controlled by sigma L in Bacillus subtilis. J Bacteriol 183:2497-504 (2001) PMID:11274109
* Huang M et al. Biochemical and molecular characterization of the Bacillus subtilis acetoin catabolic pathway. J Bacteriol 181:3837-41 (1999) PMID:10368162
